Reaction: chenodeoxycholoyl-CoA + H2O = H(+) + chenodeoxycholate + CoA
Mass and charge balanced.
Compounds:
- chenodeoxycholoyl-CoA (MNXM1103837; chebi:62989), C45H70N7O19P3S, charge -4, SMILES C[C@H](CCC(=O)SCCNC(=O)CCNC(=O)[C@H](O)C(C)(C)COP(=O)([O-])OP(=O)([O-])OC[C@H]1O[C@@H](N2C=NC3=C2N=CN=C3N)[C@H](O)[C@@H]1OP(=O)([O-])[O-])[C@H]1CC[C@H]2[C@@H]3[C@H](O)C[C@@H]4C[C@H](O)CC[C@]4(C)[C@H]3CC[C@]12C
- H2O (WATER; mnx:WATER), H2O, charge 0, SMILES [H]O[H]
- H(+) (MNXM1; mnx:PROTON), H, charge 1, SMILES [H+]
- chenodeoxycholate (MNXM727182; chebi:36234), C24H39O4, charge -1, SMILES C[C@H](CCC(=O)[O-])[C@H]1CC[C@H]2[C@@H]3[C@H](O)C[C@@H]4C[C@H](O)CC[C@]4(C)[C@H]3CC[C@]12C
- CoA (MNXM727276; chebi:57287), C21H32N7O16P3S, charge -4, SMILES CC(C)(COP(=O)([O-])OP(=O)([O-])OC[C@H]1O[C@@H](N2C=NC3=C2N=CN=C3N)[C@H](O)[C@@H]1OP(=O)([O-])[O-])[C@@H](O)C(=O)NCCC(=O)NCCS

The same reaction in each source database:
- BiGG: Coenzyme A + H+ + Chenodeoxycholate = H2O H2O + Chenodeoxycholoyl coenzyme a
- KEGG: Chenodeoxycholate + CoA <=> Chenodeoxycholoyl-CoA + H2O
- MetaCyc: chenodeoxycholoyl-CoA + H2O => chenodeoxycholate + coenzyme A + H+
- Rhea: chenodeoxycholoyl-CoA + H2O = chenodeoxycholate + CoA + H(+)
- SABIO-RK: H2O + Chenodeoxycholoyl-CoA = Coenzyme A + Chenodeoxycholate
- ModelSEED: CoA + H+ + Chenodiol = H2O + Chenodeoxycholoyl-CoA
- VMH: Water + chenodeoxycholoyl coenzyme a => h + Coenzyme A + chenodeoxycholate

Names: Palmitoyl Coenzyme A Hydrolase; RE1835; chenodeoxycholoyl-CoA hydrolase; chenodeoxychololyl-CoA  hydrolase; R03974; palmitoyl-CoA hydrolase; choloyl-CoA hydrolase
EC numbers: 3.1.2.2 (palmitoyl-CoA hydrolase); 3.1.2.27 (choloyl-CoA hydrolase)
Source identifiers: BiGG RE1835C, BiGG RE1835M, BiGG RE1835X, KEGG R03974, MetaCyc RXN-14289, Rhea 31511, SABIO-RK 13309, ModelSEED rxn14344, VMH RE1835C, VMH RE1835M, VMH RE1835X
MetaNetX MNXR146273
